Reaction: propane,NADH:oxygen oxidoreductase (2-hydroxylating)
KEGG reaction R10702

[Equation]
Propane + NADH + H+ + Oxygen <=> Propan-2-ol + NAD+ + H2O

[Compounds]
- H2O (C00001, H2O)
- NAD+ (C00003, C21H28N7O14P2)
- NADH (C00004, C21H29N7O14P2)
- Oxygen (C00007, O2)
- H+ (C00080, H)
- Propan-2-ol (C01845, C3H8O)
- Propane (C20783, C3H8)

[Substrate-product pairs]
- NAD+ / NADH (RC00001)
- Propan-2-ol / Propane (RC03249)

[Pathways]
- Butanoate metabolism (map00650)
- Metabolic pathways (map01100)

[Enzymes]
- propane 2-monooxygenase (EC 1.14.13.227)

[Orthologs]
- propane 2-monooxygenase large subunit (prmA, K18223)
- propane 2-monooxygenase small subunit (prmC, K18224)
- propane monooxygenase reductase component (prmB, K18225)
- propane monooxygenase coupling protein (prmD, K18226)

[Cross-references]
- RHEA: 49995
